A KEGG ortholog group

[Pathways]
- mRNA surveillance pathway (map03015)

[Functional classification]
- KEGG Orthology (KO) > Brite Hierarchies > Protein families: genetic information processing > Messenger RNA biogenesis
- Messenger RNA biogenesis > Eukaryotic type > mRNA surveillance and transport factors > Surveillance factors > Other surveillance factors
- Messenger RNA biogenesis > Eukaryotic type > mRNA surveillance and transport factors > mRNA cycle factors > Common to processing body (P body) and stress granule

This ortholog is protein SMG7.
KEGG ortholog K14409
Symbol: SMG7, EST1C

[Genes in model organisms]
- Homo sapiens (human): SMG7
- Mus musculus (house mouse): Smg7
- Caenorhabditis elegans (nematode): smg-7
- Arabidopsis thaliana (thale cress): SMG7
- Rattus norvegicus (rat): Smg7
- Danio rerio (zebrafish): smg7
- Oryza sativa japonica (Japanese rice): 4345227

[References]
- Unterholzner L and Izaurralde E. SMG7 acts as a molecular link between mRNA surveillance and mRNA decay. Mol Cell 16:587-96 (2004) doi:10.1016/j.molcel.2004.10.013
